Tricarboxylic acid cycle in Synechocystis sp. (strain ATCC 27184 / PCC 6803 / Kazusa)

Class: Carbohydrate metabolism

Sub-pathway: (S)-malate from fumarate
Step 1 of 1: Fumarate hydratase class II, gene fumC (slr0018), UniProt Q55674, EC 4.2.1.2
  (S)-malate = fumarate + H2O [RHEA:12460]
  Location: Cytoplasm
  Function: Involved in the TCA cycle. Catalyzes the stereospecific interconversion of fumarate to L-malate.
  Evidence for the pathway: by sequence model

Sub-pathway: isocitrate from oxaloacetate
Step 1 of 2: Citrate synthase, gene gltA (sll0401), UniProt Q59977, EC 2.3.3.16
  oxaloacetate + acetyl-CoA + H2O = citrate + CoA + H(+) [RHEA:16845]
Step 2 of 2: Aconitate hydratase B, gene acnB (slr0665), UniProt P74582, EC 4.2.1.3, 4.2.1.99
  citrate = D-threo-isocitrate [RHEA:10336]
  (2S,3R)-3-hydroxybutane-1,2,3-tricarboxylate = 2-methyl-cis-aconitate + H2O [RHEA:17941]
  Cofactors: [4Fe-4S] cluster
  Evidence for the pathway: by similarity
